One subsystem of OptFlux repository model iAL1006, a genome-scale metabolic model of an organism that the file does not name: 2 reactions and 3 genes.

reaction | equation | compartment | EC | gene rule | PMID
acetoacetate:CoA ligase (AMP-forming) | ATP_C10H16N5O13P3 + coenzyme A_C21H36N7O16P3S + acetoacetate_C4H6O3 -> AMP_C10H14N5O7P + acetoacetyl-CoA_C25H40N7O18P3S + diphosphate_H4O7P2 | cytosol | 6.2.1.16 | Pc13g10810 or Pc22g00960 | -
(S)-3-hydroxybutanoyl-CoA:NADP+ oxidoreductase | NADP(+)_C21H28N7O17P3 + 3-hydroxybutyryl-CoA_C25H42N7O18P3S <-> NADPH_C21H30N7O17P3 + acetoacetyl-CoA_C25H40N7O18P3S | mitochondria | 1.1.1.157 | Pc13g06830 | -

Subsystem: Butanoate metabolism